CytR (HTH-type transcriptional repressor CytR, cytR, UniProt P0ACN7)

Organism: Escherichia coli K-12
Copies in the complex: 2

Function:
This protein negatively controls the transcription initiation of genes such as deoCABD, udp, and cdd encoding catabolizing enzymes and nupC, nupG, and tsx encoding transporting and pore-forming proteins. Binds cytidine and adenosine as effectors.

Reactions it takes part in:
CytR + Cytidine => CytR DNA-binding transcriptional repressor